Possible Homo sapiens genes, matched automatically to the figure's text: MTOR, TRAF2, SOCS3, LEP, LEPR, STAT3, AGRP, NPY, PPARA

Caption: KEGG pathway analyses of DESR genes expressed across multiple time points implicated the Adipocytokine signaling pathway as playing a prominent role in successful CNS axon regeneration. Black pentagons identify DESR’s. Ellipses indicate differential expression (DE; FDR < 0.05) in response to injury (up or down) in at least one tissue, during at least one time point. The Adipocytokine signaling pathway image was obtained from KEGG (Kyoto Encyclopedia of Genes and Genomes). Additional_File7_Adipocytokine_Signaling_Pathway_Gene_Expression_Data.xlsm contains an Excel spreadsheet with all 115 genes (S&L homeologs are separate entries) belonging to this pathway, together with their ΔFPKM values [log2(fold change, injury/control)], and their p and q (FDR-adjusted p) values for differential expression, at each time point, for all three tissues
Paper: Comparative gene expression profiling between optic nerve and spinal cord injury in Xenopus laevis reveals a core set of genes inherent in successful regeneration of vertebrate central nervous system axons. Jamie L. Belrose, et al. BMC Genomics. 2020;21:540. PMC7430912, F5
Pathway figure: KEGG pathway analyses of DESR genes expressed across multiple time points implicated the Adipocytokine signaling pathway as playing a prominent role in successful CNS axon regeneration
